Pathway figure: Network inference reveals novel connections in pathways regulating growth and defense in the yeast salt response
Paper: Network inference reveals novel connections in pathways regulating growth and defense in the yeast salt response. Matthew E. MacGilvray, et al. PLoS Comput Biol. 2018 May;13(5):e1006088. PMC5940180, F6

Caption: Shown are all submodules connected to at least one PKA catalytic subunit (‘PKA’) and containing a known regulator in the PKA pathway. Pink and purple filled circles represent the PKA catalytic subunits and members of the PKA pathway, respectively. Submodules are colored according to the key and annotated by the phospho-motif and mutant phenotype if peptide changes were defective (-) or amplified (+) in the pde2Δ (‘p’), or cdc14-3 (‘c’) mutants. Inhibition of PKA by Pde2-dependent cAMP decay is also represented. Red arrows indicate a motif match between at least one PKA kinase subunit and the target submodule (FDR < 0.2). Ras2 is shown in its active (bound to GTP) and inactive states (bound to GDP). The predicted PKA auto-phosphorylation is on the Tpk3 subunit.
